Text mining of the figure suggests these Homo sapiens genes: RELA, ATM, CXCL1

Caption: A model depicting ATM- and NEMO-mediated NF-κB activation upon accumulation of prelamin A isoforms. Nuclear envelope alterations caused by the accumulation of prelamin A isoforms trigger a nuclear stress pathway involving ATM and NEMO proteins. As a consequence of prelamin A/progerin accumulation, ATM is activated, and NEMO is translocated into the nucleus. NEMO phosphorylation by ATM induces their translocation out of the nucleus to activate the cytoplasmic IKK complex. Subsequent NF-κB activation triggers an inflammatory-associated transcriptional program that leads to the secretion of IL-6, CXCL1, and TNF-α. Increased levels of senescence-associated cytokines cause systemic inflammation by acting over distant cells and tissues. Systemic inflammation amplifies a cascade of aged signals, critically affecting tissue homeostasis and finally reducing the life span of progeroid mice.
Paper: Nuclear lamina defects cause ATM-dependent NF-κB activation and link accelerated aging to a systemic inflammatory response. Fernando G. Osorio, et al. Genes Dev. 2012 Oct 15;26(20):2311-2324. PMC3475803, F7
Pathway figure: A model depicting ATM- and NEMO-mediated NFKB activation upon accumulation of prelamin A isoforms
